Complex: Nmi-Rrn3 complex
Species: Mus musculus
Database: CORUM
Functions: rRNA transcription
Purification: coimmunoprecipitation
Reference: PMID 15558034

Subunits (2):
- Nmi (N-myc (and STAT) interactor): N-myc-interactor
- Rrn3 (RRN3 RNA polymerase I transcription factor homolog (yeast)): RNA polymerase I-specific transcription initiation factor RRN3
